Glycolysis/Gluconeogenesis in Escherichia coli B str. REL606
Subsystem of iECB_1328, a genome-scale metabolic model of Escherichia coli B str. REL606. It holds 22 reactions and 32 genes.

1. Enolase, EC 4.2.1.11
   D-Glycerate 2-phosphate <-> H2O + Phosphoenolpyruvate  (cytosol)
   Genes: eno [ECB_02624]

2. Pyruvate kinase, EC 2.7.1.40
   ADP + H+ + Phosphoenolpyruvate -> ATP + Pyruvate  (cytosol)
   Genes: pykA [ECB_01825] or pykF [ECB_01645]

3. Pyruvate dehydrogenase, EC 1.8.1.4, 1.2.1.51, 1.2.4.1, 2.3.1.12
   Coenzyme A + Nicotinamide adenine dinucleotide + Pyruvate -> Acetyl-CoA + CO2 + Nicotinamide adenine dinucleotide - reduced  (cytosol)
   Genes: aceE [ECB_00113] and aceF [ECB_00114] and lpdA [ECB_00115]

4. Phosphoenolpyruvate synthase, EC 2.7.9.2
   ATP + H2O + Pyruvate -> AMP + 2 H+ + Phosphoenolpyruvate + Phosphate  (cytosol)
   Genes: ppsA [ECB_01671]

5. Glucose-1-phosphatase, EC 3.1.3.10
   D-Glucose 1-phosphate + H2O -> D-Glucose + Phosphate  (periplasm)
   Genes: agp [ECB_01005]

6. Phosphoglycerate mutase, EC 5.4.2.1, 5.4.2.11, 5.4.2.12
   D-Glycerate 2-phosphate <-> 3-Phospho-D-glycerate  (cytosol)
   Genes: yibO [ECB_03470] or gpmB [ECB_04271] or gpmA [ECB_00708]

7. Phosphoglycerate kinase, EC 2.7.2.3
   3-Phospho-D-glycerate + ATP <-> 3-Phospho-D-glyceroyl phosphate + ADP  (cytosol)
   Genes: pgk [ECB_02757]

8. Glyceraldehyde-3-phosphate dehydrogenase, EC 1.2.1.12, 1.2.1.59
   Glyceraldehyde 3-phosphate + Nicotinamide adenine dinucleotide + Phosphate <-> 3-Phospho-D-glyceroyl phosphate + H+ + Nicotinamide adenine dinucleotide - reduced  (cytosol)
   Genes: gapA [ECB_01748]

9. Fructose 6-phosphate aldolase, EC 4.1.2
   D-Fructose 6-phosphate <-> Dihydroxyacetone + Glyceraldehyde 3-phosphate  (cytosol)
   Genes: fsa [ECB_00792] or talC [ECB_03832]

10. Fructose-bisphosphate aldolase, EC 4.1.2.13
   D-Fructose 1,6-bisphosphate <-> Dihydroxyacetone phosphate + Glyceraldehyde 3-phosphate  (cytosol)
   Genes: fbaB [ECB_02025] or ydjI [ECB_01742] or fbaA [ECB_02756]

11. Triose-phosphate isomerase, EC 5.3.1.1
   Dihydroxyacetone phosphate <-> Glyceraldehyde 3-phosphate  (cytosol)
   Genes: tpiA [ECB_03804]

12. Fructose-bisphosphatase, EC 3.1.3.11
   D-Fructose 1,6-bisphosphate + H2O -> D-Fructose 6-phosphate + Phosphate  (cytosol)
   Genes: glpX [ECB_03810] or fbp [ECB_04100] or yggF [ECB_02761]

13. Phosphofructokinase, EC 2.7.1.11
   ATP + D-Fructose 6-phosphate -> ADP + D-Fructose 1,6-bisphosphate + H+  (cytosol)
   Genes: pfkA [ECB_03801] or pfkB [ECB_01692]

14. Glucose-6-phosphate isomerase, EC 5.3.1.9
   D-Glucose 6-phosphate <-> D-Fructose 6-phosphate  (cytosol)
   Genes: pgi [ECB_03897]

15. Glucose-6-phosphate phosphatase, EC 3.1.3.9, 3.1.3.58
   D-Glucose 6-phosphate + H2O -> D-Glucose + Phosphate  (cytosol)
   Genes: ybiV [ECB_00789]

16. Hexokinase (D-glucose:ATP), EC 2.7.1.1, 2.7.1.2
   ATP + D-Glucose -> ADP + D-Glucose 6-phosphate + H+  (cytosol)
   Genes: glk [ECB_02298]

17. Glycogen debranching enzyme (bglycogen -> glycogen), EC 2.4.1.18
   Branching glycogen -> Glycogen  (cytosol)
   Genes: glgX [ECB_03283]

18. 1,4-alpha-glucan branching enzyme (glycogen -> bglycogen), EC 2.4.1.18
   Glycogen -> Branching glycogen  (cytosol)
   Genes: glgB [ECB_03284]

19. Glycogen phosphorylase, EC 2.4.1.1
   Branching glycogen + Phosphate -> D-Glucose 1-phosphate  (cytosol)
   Genes: malP [ECB_03269]

20. Glucose-1-phosphate adenylyltransferase, EC 2.7.7.27
   ATP + D-Glucose 1-phosphate + H+ -> ADPglucose + Diphosphate  (cytosol)
   Genes: glgC [ECB_03282]

21. Glycogen synthase (ADPGlc), EC 2.4.1.21
   ADPglucose -> ADP + Glycogen + H+  (cytosol)
   Genes: glgA [ECB_03281]

22. Glycogen phosphorylase
   Glycogen + Phosphate -> D-Glucose 1-phosphate  (cytosol)
   Genes: malP [ECB_03269]